MNXR144546: AGPATr_BS

Reaction: 3 tetradecanoyl-CoA (MNXM1104283) + 3 octadecanoyl-CoA (MNXM1104352) + 10 hexadecanoyl-CoA (MNXM1106160) + 7 fa11coa (MNXM5741) + 17 fa12coa (MNXM5742) + fa1coa (MNXM5743) + 20 fa3coa (MNXM5744) + 34 fa4coa (MNXM5745) + 5 fa6coa (MNXM5746) + 1 Acyl sn glycerol 3 phsophate (MNXM6656) = 1,2-diacyl-sn-glycerol 3-phosphate (MNXM1107828) + 100 CoA (MNXM727276)
Not balanced or not checked.
EC numbers: 2.3.1.51 (1-acylglycerol-3-phosphate O-acyltransferase)

The same reaction in each source database:
- ModelSEED rxn05254 (AGPATr_BS; 1-acylglycerol-3-phosphate O-acyltransferase): 0.1 Palmitoyl-CoA + 0.03 strcoa + 0.03 Myristoyl-CoA + 0.01 1ag3p_BS + 0.07 fa11coa + 0.17 fa12coa + 0.01 fa1coa + 0.2 fa3coa + 0.34 fa4coa + 0.05 fa6coa = CoA + 0.01 1,2-diacyl-sn-glycerol 3-phosphate
